Pharmacological properties of baicalin on liver diseases: a narrative review
Pharmacological properties of baicalin on liver diseases: a narrative review. Jin-yu Yang, et al. Pharmacol Rep. 2021;73(5):1230-1239. PMC8460515, F2

Main pharmacological mechanisms of baicalin on liver diseases: (I) Baicalin induces the production of IFN-α/β and down-regulates the expression of HNF-1/4α to reduce the replication of HBV; (II) Baicalin inhibits the CaMKKβ/AMPK/ACC and TGF‑β1/Smad3 signaling pathway, thus represses hepatic de novo lipogenesis and prevents the development of liver fibrosis; (III) baicalin activates the transcription factor 6 signaling pathway through targeting the site-2 protease to induce cell apoptosis in HCC cells; IV, baicalin increases the Nrf2/HO-1 signaling pathway to attenuate oxidative damage; V, baicalin decreases the release of pro-inflammatory factors by blocking NLRP3 or TLRP4 or p38MAPK/JNK/NF-κB pathways and improves systemic inflammation; (VI) baicalin maintains hepatic bile acid homeostasis via the induction of the sirt1/HNF-1α/FXR signaling pathway. The red arrows indicate the pathways which are up-regulated, and the blue arrows mean the pathways that are down-regulated by baicalin

Candidate Homo sapiens genes, from OCR of the figure and alias matching: SAMD3, NLRP3, HNF4G, SIRT1, FAS, GCLM, GCLC, BAX
